An enzyme

[Reaction]
3-geranyl-3-[(Z)-2-isocyanoethenyl]-1H-indole = 12-epi-hapalindole U

[Reactions in KEGG]
3-Geranyl-3-[(Z)-2-isocyanoethenyl]-1H-indole <=> 12-epi-Hapalindole U (R12005)

[Substrates]
3-geranyl-3-[(Z)-2-isocyanoethenyl]-1H-indole

[Products]
12-epi-hapalindole U

Name of this enzyme: 12-epi-hapalindole U synthase
EC 5.5.1.32
Class: Isomerases > Intramolecular lyases > Intramolecular lyases (only sub-subclass identified to date)
Systematic name: 3-geranyl-3-[(Z)-2-isocyanoethenyl]-1H-indole cyclase (12-epi-hapalindole U-forming)
Also called: famC1 (gene name); HpiC1 (gene name)

[Comment]
The enzyme, characterized from the cyanobacterium Fischerella ambigua UTEX 1903, forms the core structure of the 12-epi-hapalindole family of alkaloids.

[Orthologs]
hapalindole H/12-epi-hapalindole U/12-epi-fischerindole U/hapalindole U synthase (K22971)

[History]
EC 5.5.1.32 created 2018

[References]
Li S et al. Hapalindole/Ambiguine Biogenesis Is Mediated by a Cope Rearrangement, C-C Bond-Forming Cascade. J Am Chem Soc 137:15366-9 (2015) PMID:26629885
